Participants:
- hydrogencarbonate (inside): CHEBI:17544; formula CHO3, charge -1; SMILES O=C([O-])O
- hydrogencarbonate (outside): CHEBI:17544; formula CHO3, charge -1; SMILES O=C([O-])O
Reaction SMILES (left to right): O=C([O-])O>>O=C([O-])O
Status: approved, transport across a membrane, chemically balanced.

Enzymes curated in Swiss-Prot (57 proteins, 42 organisms):
- Homo sapiens (Human): BEST1, Bestrophin-1 (O76090; experimental; PMID:18400985); CFTR, Cystic fibrosis transmembrane conductance regulator (P13569; experimental; PMID:15010471, PMID:19019741); CLDN17, Claudin-17 (P56750; experimental; PMID:22402829); BEST4, Bestrophin-4 (Q8NFU0; experimental; PMID:18400985); BEST2, Bestrophin-2a (Q8NFU1; experimental; PMID:11904445, PMID:18400985); SLC26A7, Anion exchange transporter (Q8TE54; physiological direction right-to-left; by similarity)
- Mus musculus (Mouse): Best1, Bestrophin-1 (O88870; by similarity); Cftr, Cystic fibrosis transmembrane conductance regulator (P26361; by similarity); Best2, Bestrophin-2 (Q8BGM5; experimental; PMID:18400985, PMID:20407206); Cldn17, Claudin-17 (Q8BXA6; by similarity); Slc26a7, Anion exchange transporter (Q8R2Z3; physiological direction right-to-left; experimental; PMID:15591059)
- Aotus nancymaae (Ma's night monkey): CFTR, Cystic fibrosis transmembrane conductance regulator (Q07DV2; by similarity)
- Atelerix albiventris (Middle-African hedgehog) (Four-toed hedgehog): CFTR, Cystic fibrosis transmembrane conductance regulator (Q00PJ2; by similarity)
- Ateles geoffroyi (Black-handed spider monkey) (Geoffroy's spider monkey): CFTR, Cystic fibrosis transmembrane conductance regulator (Q09YK5; by similarity)
- Bos taurus (Bovine): BEST2, Bestrophin-2 (E1BF86; by similarity); CFTR, Cystic fibrosis transmembrane conductance regulator (P35071; by similarity)
- Callithrix jacchus (White-tufted-ear marmoset) (Simia Jacchus): CFTR, Cystic fibrosis transmembrane conductance regulator (Q2QLF9; by similarity)
- Canis lupus familiaris (Dog) (Canis familiaris): CFTR, Cystic fibrosis transmembrane conductance regulator (Q5U820; by similarity)
- Carollia perspicillata (Seba's short-tailed bat): CFTR, Cystic fibrosis transmembrane conductance regulator (Q2QLC5; by similarity)
- Cavia porcellus (Guinea pig): CFTR, Cystic fibrosis transmembrane conductance regulator (Q00552; by similarity)
- Chlorocebus aethiops (Green monkey) (Cercopithecus aethiops): CFTR, Cystic fibrosis transmembrane conductance regulator (Q2IBA1; by similarity)
- Colobus guereza (Mantled guereza) (Eastern black-and-white colobus monkey): CFTR, Cystic fibrosis transmembrane conductance regulator (Q07DY5; by similarity)
- Danio rerio (Zebrafish) (Brachydanio rerio): cftr, Cystic fibrosis transmembrane conductance regulator (Q1LX78; by similarity)
- Dasypus novemcinctus (Nine-banded armadillo): CFTR, Cystic fibrosis transmembrane conductance regulator (Q07E42; by similarity)
- Didelphis virginiana (North American opossum) (Didelphis marsupialis virginiana): CFTR, Cystic fibrosis transmembrane conductance regulator (Q2QL74; by similarity)
- Equus caballus (Horse): CFTR, Cystic fibrosis transmembrane conductance regulator (Q2QLA3; by similarity)
- Gorilla gorilla gorilla (Western lowland gorilla): CFTR, Cystic fibrosis transmembrane conductance regulator (Q2IBF6; by similarity)
- Loxodonta africana (African elephant): CFTR, Cystic fibrosis transmembrane conductance regulator (Q108U0; by similarity)
- Macaca fascicularis (Crab-eating macaque) (Cynomolgus monkey): BEST1, Bestrophin-1 (Q6UY87; by similarity); CFTR, Cystic fibrosis transmembrane conductance regulator (Q7JII8; by similarity)
- Macaca fuscata fuscata (Japanese macaque): CFTR, Cystic fibrosis transmembrane conductance regulator (Q7JII7; by similarity)
- Macaca mulatta (Rhesus macaque): CFTR, Cystic fibrosis transmembrane conductance regulator (Q00553; by similarity)
- Macaca nemestrina (Pig-tailed macaque): CFTR, Cystic fibrosis transmembrane conductance regulator (Q9TUQ2; by similarity)
- Microcebus murinus (Gray mouse lemur) (Lemur murinus): CFTR, Cystic fibrosis transmembrane conductance regulator (Q2QL83; by similarity)
- Muntiacus muntjak (Barking deer) (Indian muntjac): CFTR, Cystic fibrosis transmembrane conductance regulator (Q09YJ4; by similarity)
- Muntiacus reevesi (Reeves' muntjac) (Cervus reevesi): CFTR, Cystic fibrosis transmembrane conductance regulator (Q07DW5; by similarity)
- Mustela putorius furo (European domestic ferret) (Mustela furo): CFTR, Cystic fibrosis transmembrane conductance regulator (Q07E16; by similarity)
- Nomascus leucogenys (Northern white-cheeked gibbon) (Hylobates leucogenys): CFTR, Cystic fibrosis transmembrane conductance regulator (Q07DX5; by similarity)
- Ornithorhynchus anatinus (Duckbill platypus): CFTR, Cystic fibrosis transmembrane conductance regulator (Q07DZ6; by similarity)
- Oryctolagus cuniculus (Rabbit): CFTR, Cystic fibrosis transmembrane conductance regulator (Q00554; by similarity); SLC26A7, Anion exchange transporter (Q8HY59; physiological direction right-to-left; by similarity)
- Otolemur garnettii (Small-eared galago) (Garnett's greater bushbaby): CFTR, Cystic fibrosis transmembrane conductance regulator (Q2QLH0; by similarity)
- Ovis aries (Sheep): CFTR, Cystic fibrosis transmembrane conductance regulator (Q00555; by similarity)
- Pan troglodytes (Chimpanzee): CFTR, Cystic fibrosis transmembrane conductance regulator (Q2QLE5; by similarity)
- Papio anubis (Olive baboon): CFTR, Cystic fibrosis transmembrane conductance regulator (Q9TSP5; by similarity)
- Plecturocebus moloch (Dusky titi monkey) (Callicebus moloch): CFTR, Cystic fibrosis transmembrane conductance regulator (Q2QLB4; by similarity)
- Pongo abelii (Sumatran orangutan) (Pongo pygmaeus abelii): CFTR, Cystic fibrosis transmembrane conductance regulator (Q2IBE4; by similarity); SLC26A7, Anion exchange transporter (Q5RAL2; physiological direction right-to-left; by similarity)
- Rattus norvegicus (Rat): Cftr, Cystic fibrosis transmembrane conductance regulator (P34158; by similarity)
- Rhinolophus ferrumequinum (Greater horseshoe bat): CFTR, Cystic fibrosis transmembrane conductance regulator (Q2IBB3; by similarity)
- Saimiri boliviensis boliviensis (Bolivian squirrel monkey): CFTR, Cystic fibrosis transmembrane conductance regulator (Q09YH0; by similarity)
- Squalus acanthias (Spiny dogfish): CFTR, Cystic fibrosis transmembrane conductance regulator (P26362; by similarity)
- Sus scrofa (Pig): CLDN17, Claudin-17 (C3VMW3; by similarity); CFTR, Cystic fibrosis transmembrane conductance regulator (Q6PQZ2; by similarity); BEST1, Bestrophin-1 (Q8WMR7; by similarity)
- Trichosurus vulpecula (Brush-tailed possum): CFTR, Cystic fibrosis transmembrane conductance regulator (Q5D1Z7; by similarity)
- Xenopus laevis (African clawed frog): cftr, Cystic fibrosis transmembrane conductance regulator (P26363; by similarity)

Literature: PMID:18400985

These participants make up RHEA:28695: hydrogencarbonate(in) = hydrogencarbonate(out)
Cross-references: Reactome R-HSA-2752067.2
